Reaction: Prekinamycin <-> Kinamycin D (SABIO-RK)
Pathways: Biosynthesis of type II polyketide products
KEGG Reaction: R06674